SynGO synapse annotation of Rpl38
GO-CAM causal activity model. Organism: Mus musculus.
Rationale: 14/5/2018 Pim rule: NAS_CPLX_1 rationale: Polyribosomes are present in dendritic spines (PMID:12165474, electron microscopy). RL38 is a generally accepted constituent of the ribosome. No functions of RL38 are known independent from the ribosomal complex. Inference to term 'ribosome (GO:0005840)' part_of 'postsynapse (GO:0098794)' is trivial. C_ref CC: PMID:12165474 (dendritic spine head) P_inf CC: SynGO ID #634 P_inf CC additional: - Biesemann et al.(2014), PMID:24413018, TableS1, prep:synapse - Bayes et al.(2012), PMID:23071613, TableS1, prep:psd - Distler et al.(2014), PMID:25211037, Table S1, prep:synapse Complex membership: RL38 protein is a fixed member of the 60S ribosomal subunit complex. - Shown in crystal structure (PMID:28138070, see Fig.1, name: el38) - GO annotations to 'structural constituent of ribosome' (ISO and IEA). Experimental description: Briefly adult mouse brains (2-16 months, 20 animals, 10 g wet weight) were homogenized ... p. 915

Annotated activities:
1. activity of Rpl38 [author statement without traceable support: PMID 16452087]
   occurs in: ribosome (part of postsynapse) [PMID 16452087]

Gene products: Rpl38